MNXR113898: reaction in the MetaNetX namespace

Reaction: terpendole B = 13-Desoxyterpendole I
Not balanced or not checked.
Compounds:
- terpendole B (MNXM1100316; chebi:176957), C27H35NO3, charge 0, SMILES CC(C)(O)[C@@H]1C[C@H]2O[C@@]23[C@H](CC[C@@]2(C)[C@H]3CC[C@H]3CC4=C(NC5=C4C=CC=C5)[C@@]32C)O1
- 13-Desoxyterpendole I (MNXM1100325; chebi:181951), C27H35NO4, charge 0, SMILES CC(C)(O)[C@H]1O[C@H]2CC[C@@]3(C)[C@@H](CC[C@H]4CC5=C(NC6=C5C=CC=C6)[C@@]43C)[C@]23O[C@@H]3[C@@H]1O

The same reaction in each source database:
- KEGG R10571: Terpendole B <=> 13-Desoxyterpendole I
- ModelSEED rxn40329: Terpendole B = 13-Desoxyterpendole I
